SynGO synapse annotation of SLC1A6
GO-CAM causal activity model. Organism: Homo sapiens.
Rationale: The paper charactrerizes EAAT4 as a L-glutamate and L-aspartate transporter that shuttles these across membranes in a sodium-dependent manner. Table 1 summarized the results of an 3H-L-glutamate and 3H-L-aspartate uptake assays in Xenopus oocytes expressing the transporter. Injected oocytes had a 30-fold higher uptake of the compounds than uninjected controls.. Experimental description: '... were used to amplify complementary DNAs from human cerebellar messenger RNA.'
Gene products: SLC1A6

Annotated activities:
1. activity of SLC1A6 [PMID 7791878]
   part of: neurotransmitter uptake [PMID 7791878]